Cish (cytokine inducible SH2-containing protein)
Mus musculus, PhosphoSitePlus regulatory sites

UniProt: Q62225

Modified sites with a known effect (1):
- Y253 phosphorylation: MADYLRQyPFQL___ | process: cell growth, inhibited | PMID 28038963
